Pathway: L-proline biosynthesis
Organism: Escherichia coli O127:H6 (strain E2348/69 / EPEC)

Class: Amino-acid biosynthesis

Sub-pathway: L-glutamate 5-semialdehyde from L-glutamate
Step 1 of 2: Glutamate 5-kinase, gene proB (E2348C_0235), UniProt B7UJD0, EC 2.7.2.11
  L-glutamate + ATP = L-glutamyl 5-phosphate + ADP [RHEA:14877]
  Location: Cytoplasm
  Evidence for the pathway: by sequence model
Step 2 of 2: Gamma-glutamyl phosphate reductase, gene proA (E2348C_0236), UniProt B7UJD1, EC 1.2.1.41
  L-glutamate 5-semialdehyde + phosphate + NADP(+) = L-glutamyl 5-phosphate + NADPH + H(+) [RHEA:19541]
  Location: Cytoplasm
  Function: Catalyzes the NADPH-dependent reduction of L-glutamate 5-phosphate into L-glutamate 5-semialdehyde and phosphate. The product spontaneously undergoes cyclization to form 1-pyrroline-5-carboxylate.
  Evidence for the pathway: by sequence model
